probable Resistance-Nodulation-Cell Division (RND) efflux transporter probable RND efflux transporter (PA3522)

Organism: Pseudomonas aeruginosa PAO1
Location: Cytoplasmic Membrane
General function: transport
Specific function: transporter activity